Pathway figure: Anti-Müllerian Hormone Signal Transduction involved in Müllerian Duct Regression
Paper: Anti-Müllerian Hormone Signal Transduction involved in Müllerian Duct Regression. Richard L. Cate. Front Endocrinol (Lausanne). 2022;13:905324. PMC9201060, F7
Automatic matches of the figure's words to Homo sapiens gene names (unchecked): WNT7A, LRP6, LRP5, F2, APC, CTNNB1, AMH, AMHR2, SMAD4, TF, SMAD1, MMP2, SFRP5, SFRP2, WIF1
Automatic matches of the figure's words to Mus musculus gene names (unchecked): Wnt7a, Lrp6, Lrp5, F2, Apc, Ctnnb1, Amh, Amhr2, Smad4, Smad1, Wnt4, Mmp2, Sfrp5, Sfrp2, Wif1

Caption: The network of signaling pathways required for MD regression. The AMH canonical signaling pathway is shown in relation to the upstream and downstream Wnt canonical pathways that are required for MD regression. The canonical Wnt pathway on the right of the diagram shows how catenin is degraded in the absence of a Wnt signal. In the absence of Wnt signaling, TCF factors associate with Groucho family proteins to repress transcription (not shown). When Wnt binds to its receptors (Fz and LRP5/6), Disheveled (Dvl) is recruited and activated, resulting in the inhibition of the serine/threonine kinase, GSK-3, and leading to the accumulation of β-catenin and its translocation to the nucleus. In the nucleus, β-catenin displaces Groucho to bind TCF/LEF and activate transcription. Genes or proteins that affect MD regression as null mutations or conditional knockouts are indicated with red solid or dashed ovals, respectively. Genes that do not affect MD regression as null mutations or conditional knockouts are indicated with red solid or dashed rectangles, respectively. β-catenin is not circled in the Wnt7a pathway shown on the left because the conditional knockout of β-catenin did not affect expression of AMHR2. Since both Amhr2 and the Cre-recombinase (under the control of the Amhr2 promoter) would be induced at the same time, there is almost certainly a time delay between establishment of a competent AMH signaling pathway and the inactivation of β-catenin in the Wnt7a pathway required for the induction of AMHR2. Fz, Frizzled; LRP5/6, LDL-receptor-related protein 5/6; APC, adenomatous polyposis coli protein.
